Pathway figure: Pathway for conversion of glycerol to poly(3-hydroxypropionate) in recombinant S
Paper: From Waste to Plastic: Synthesis of Poly(3-Hydroxypropionate) in Shimwellia blattae. Daniel Heinrich, et al. Appl Environ Microbiol. 2013 Jun;79(12):3582-3589. PMC3675910, F1

Caption: Pathway for conversion of glycerol to poly(3-hydroxypropionate) in recombinant S. blattae. 1, DhaBCESb; 2, DhaTSb/DhaTPp; 3, AldDPp; 4, PctCp; 5, PhaC1Re.
